MNXR110551: 4-coumaroyl-CoA:flavonol-3-O-[beta-D-glucosyl-(1->2)-beta-D-glucosyl-(1->2)-beta-D-glucoside] 6'''-O-4-coumaroyltransferase

Reaction: (E)-4-coumaroyl-CoA (MNXM1363816) + kaempferol 3-O-beta-D-glucosyl-(1->2)-beta-D-glucosyl-(1->2)-beta-D-glucoside (MNXM737575) = CoA (MNXM727276) + kaempferol 3-O-[6-(4-coumaroyl)-beta-D-glucosyl-(1->2)-beta-D-glucosyl-(1->2)-beta-D-glucoside] (MNXM7458)
Mass and charge balanced.
Compounds:
- (E)-4-coumaroyl-CoA (MNXM1363816; chebi:85008), C30H38N7O18P3S, charge -4, SMILES CC(C)(COP(=O)([O-])OP(=O)([O-])OC[C@H]1O[C@@H](N2C=NC3=C2N=CN=C3N)[C@H](O)[C@@H]1OP(=O)([O-])[O-])[C@@H](O)C(=O)NCCC(=O)NCCSC(=O)/C=C/C1=CC=C(O)C=C1
- kaempferol 3-O-beta-D-glucosyl-(1->2)-beta-D-glucosyl-(1->2)-beta-D-glucoside (MNXM737575; chebi:31744), C33H40O21, charge 0, SMILES O=C1C(O[C@@H]2O[C@H](CO)[C@@H](O)[C@H](O)[C@H]2O[C@@H]2O[C@H](CO)[C@@H](O)[C@H](O)[C@H]2O[C@@H]2O[C@H](CO)[C@@H](O)[C@H](O)[C@H]2O)=C(C2=CC=C(O)C=C2)OC2=CC(O)=CC(O)=C12
- CoA (MNXM727276; chebi:57287), C21H32N7O16P3S, charge -4, SMILES CC(C)(COP(=O)([O-])OP(=O)([O-])OC[C@H]1O[C@@H](N2C=NC3=C2N=CN=C3N)[C@H](O)[C@@H]1OP(=O)([O-])[O-])[C@@H](O)C(=O)NCCC(=O)NCCS
- kaempferol 3-O-[6-(4-coumaroyl)-beta-D-glucosyl-(1->2)-beta-D-glucosyl-(1->2)-beta-D-glucoside] (MNXM7458; chebi:31741), C42H46O23, charge 0, SMILES O=C(/C=C/C1=CC=C(O)C=C1)OC[C@H]1O[C@@H](O[C@H]2[C@H](O[C@H]3[C@H](OC4=C(C5=CC=C(O)C=C5)OC5=C(C4=O)C(O)=CC(O)=C5)O[C@H](CO)[C@@H](O)[C@@H]3O)O[C@H](CO)[C@@H](O)[C@@H]2O)[C@H](O)[C@@H](O)[C@@H]1O
EC numbers: 2.3.1.173 (flavonol-3-O-triglucoside O-coumaroyltransferase)

The same reaction in each source database:
- KEGG R06806 (4-coumaroyl-CoA:flavonol-3-O-[beta-D-glucosyl-(1->2)-beta-D-glucosyl-(1->2)-beta-D-glucoside] 6'''-O-4-coumaroyltransferase): Kaempferol 3-sophorotrioside + p-Coumaroyl-CoA <=> Kaempferol 3-O-[6-(4-coumaroyl)-beta-D-glucosyl-(1->2)-beta-D-glucosyl-(1->2)-beta-D-glucoside] + CoA
- ModelSEED rxn04621 (4-coumaroyl-CoA:flavonol-3-O-[beta-D-glucosyl-(1->2)-beta-D-glucosyl-(1->2)-beta-D-glucoside] 6'''-O-4-coumaroyltransferase; 4-coumaroyl-CoA:flavonol-3-O-[beta-D-glucosyl-(1->2)-beta-D-; R06806; glucosyl-(1->2)-beta-D-glucoside] 6'''-O-4-coumaroyltransferase): 4-Coumaroyl-CoA + Kaempferol 3-sophorotrioside = CoA + Kaempferol 3-O-[6-(4-coumaroyl)-beta-D-glucosyl-(1->2)-beta-D-glucosyl-(1->2)- beta-D-glucoside]
